Curated chemical-gene interactions, Comparative Toxicogenomics Database (part 2 of 2)
Organism: Homo sapiens

- [the compound co-treated with DEET] results in increased expression of HTR3A mRNA (PMID 27091632)
- [the compound co-treated with DEET] results in increased expression of HTRA3 mRNA (PMID 27091632)
- [the compound co-treated with DEET] results in decreased expression of HTRA4 mRNA (PMID 27091632)
- [the compound co-treated with DEET] results in decreased expression of IGF1 mRNA (PMID 27091632)
- [the compound co-treated with DEET] results in decreased expression of INS mRNA (PMID 27091632)
- [the compound co-treated with DEET] results in decreased expression of IQANK1 mRNA (PMID 28991164)
- [the compound co-treated with DEET] results in decreased expression of KC6 mRNA (PMID 28991164)
- [the compound co-treated with DEET] results in decreased expression of KCNQ1OT1 mRNA (PMID 28991164)
- [the compound co-treated with DEET] results in decreased expression of KLK14 mRNA (PMID 27091632)
- [the compound co-treated with DEET] results in decreased expression of KMT2E-AS1 mRNA (PMID 28991164)
- [the compound co-treated with DEET] results in decreased expression of LASP1NB mRNA (PMID 28991164)
- [the compound co-treated with DEET] results in decreased expression of LHX4-AS1 mRNA (PMID 28991164)
- [the compound co-treated with DEET] results in decreased expression of LINC00115 mRNA (PMID 28991164)
- [the compound co-treated with DEET] results in decreased expression of LINC00174 mRNA (PMID 28991164)
- [the compound co-treated with DEET] results in decreased expression of LINC00240 mRNA (PMID 28991164)
- [the compound co-treated with DEET] results in decreased expression of LINC00261 mRNA (PMID 28991164)
- [the compound co-treated with DEET] results in decreased expression of LINC00265 mRNA (PMID 28991164)
- [the compound co-treated with DEET] results in decreased expression of LINC00294 mRNA (PMID 28991164)
- [the compound co-treated with DEET] results in decreased expression of LINC00311 mRNA (PMID 28991164)
- [the compound co-treated with DEET] results in increased expression of LINC00467 mRNA (PMID 28991164)
- [the compound co-treated with DEET] results in decreased expression of LINC00482 mRNA (PMID 28991164)
- [the compound co-treated with DEET] results in decreased expression of LINC00574 mRNA (PMID 28991164)
- [the compound co-treated with DEET] results in decreased expression of LINC00641 mRNA (PMID 28991164)
- [the compound co-treated with DEET] results in decreased expression of LINC00663 mRNA (PMID 28991164)
- [the compound co-treated with DEET] results in decreased expression of LINC00671 mRNA (PMID 28991164)
- [the compound co-treated with DEET] results in increased expression of LINC00673 mRNA (PMID 28991164)
- [the compound co-treated with DEET] results in decreased expression of LINC00839 mRNA (PMID 28991164)
- [the compound co-treated with DEET] results in decreased expression of LINC00842 mRNA (PMID 28991164)
- [the compound co-treated with DEET] results in increased expression of LINC00863 mRNA (PMID 28991164)
- [the compound co-treated with DEET] results in decreased expression of LINC00885 mRNA (PMID 28991164)
- [the compound co-treated with DEET] results in decreased expression of LINC00910 mRNA (PMID 28991164)
- [the compound co-treated with DEET] results in decreased expression of LINC00921 mRNA (PMID 28991164)
- [the compound co-treated with DEET] results in decreased expression of LINC00923 mRNA (PMID 28991164)
- [the compound co-treated with DEET] results in decreased expression of LINC00926 mRNA (PMID 28991164)
- [the compound co-treated with DEET] results in decreased expression of LINC00939 mRNA (PMID 28991164)
- [the compound co-treated with DEET] results in decreased expression of LINC00997 mRNA (PMID 28991164)
- [the compound co-treated with DEET] results in decreased expression of LINC00999 mRNA (PMID 28991164)
- [the compound co-treated with DEET] results in decreased expression of LINC01000 mRNA (PMID 28991164)
- [the compound co-treated with DEET] results in decreased expression of LINC01004 mRNA (PMID 28991164)
- [the compound co-treated with DEET] results in decreased expression of LINC01018 mRNA (PMID 28991164)
- [the compound co-treated with DEET] results in decreased expression of LINC01061 mRNA (PMID 28991164)
- [the compound co-treated with DEET] results in decreased expression of LINC01089 mRNA (PMID 28991164)
- [the compound co-treated with DEET] results in decreased expression of LINC01126 mRNA (PMID 28991164)
- [the compound co-treated with DEET] results in decreased expression of LINC01134 mRNA (PMID 28991164)
- [the compound co-treated with DEET] results in decreased expression of LINC01140 mRNA (PMID 28991164)
- [the compound co-treated with DEET] results in decreased expression of LINC01160 mRNA (PMID 28991164)
- [the compound co-treated with DEET] results in decreased expression of LINC01252 mRNA (PMID 28991164)
- [the compound co-treated with DEET] results in decreased expression of LINC01270 mRNA (PMID 28991164)
- [the compound co-treated with DEET] results in decreased expression of LINC01347 mRNA (PMID 28991164)
- [the compound co-treated with DEET] results in decreased expression of LINC01426 mRNA (PMID 28991164)
- [the compound co-treated with DEET] results in decreased expression of LINC01530 mRNA (PMID 28991164)
- [the compound co-treated with DEET] results in decreased expression of LINC01554 mRNA (PMID 28991164)
- [the compound co-treated with DEET] results in decreased expression of LINC01558 mRNA (PMID 28991164)
- [the compound co-treated with DEET] results in decreased expression of LINC01569 mRNA (PMID 28991164)
- [the compound co-treated with DEET] results in increased expression of LINC01587 mRNA (PMID 27091632, 28991164)
- [the compound co-treated with DEET] results in increased expression of LINC01619 mRNA (PMID 28991164)
- [the compound co-treated with DEET] results in decreased expression of LINC01750 mRNA (PMID 28991164)
- [the compound co-treated with DEET] results in decreased expression of LINC01963 mRNA (PMID 28991164)
- [the compound co-treated with DEET] results in decreased expression of LINC02035 mRNA (PMID 28991164)
- [the compound co-treated with DEET] results in decreased expression of LINC02363 mRNA (PMID 28991164)
- [the compound co-treated with DEET] results in decreased expression of LINC02499 mRNA (PMID 28991164)
- [the compound co-treated with DEET] results in decreased expression of LINC02532 mRNA (PMID 28991164)
- [the compound co-treated with DEET] results in decreased expression of LINC02603 mRNA (PMID 28991164)
- [the compound co-treated with DEET] results in decreased expression of LRRC37A4P mRNA (PMID 28991164)
- [the compound co-treated with DEET] results in increased expression of LSP1P4 mRNA (PMID 28991164)
- [the compound co-treated with DEET] results in increased expression of LYPLAL1-AS1 mRNA (PMID 28991164)
- [the compound co-treated with DEET] results in decreased expression of MALAT1 mRNA (PMID 28991164)
- [the compound co-treated with DEET] results in decreased expression of MAN1B1-DT mRNA (PMID 28991164)
- [the compound co-treated with DEET] results in decreased expression of MAP4K3-DT mRNA (PMID 28991164)
- [the compound co-treated with DEET] results in decreased expression of MBL1P mRNA (PMID 28991164)
- [the compound co-treated with DEET] results in decreased expression of MEG3 mRNA (PMID 28991164)
- [the compound co-treated with DEET] results in decreased expression of MIR100HG mRNA (PMID 28991164)
- [the compound co-treated with DEET] results in increased expression of MIR4435-2HG mRNA (PMID 28991164)
- [the compound co-treated with DEET] results in decreased expression of MIR4453HG mRNA (PMID 28991164)
- [the compound co-treated with DEET] results in decreased expression of MIR600HG mRNA (PMID 28991164)
- [the compound co-treated with DEET] results in decreased expression of MIR99AHG mRNA (PMID 28991164)
- [the compound co-treated with DEET] results in decreased expression of MLANA mRNA (PMID 27091632)
- [the compound co-treated with DEET] results in decreased expression of MROCKI mRNA (PMID 28991164)
- [the compound co-treated with DEET] results in decreased expression of MRPL23-AS1 mRNA (PMID 28991164)
- [the compound co-treated with DEET] results in increased expression of MSL3B mRNA (PMID 28991164)
- [the compound co-treated with DEET] results in decreased expression of MST1P2 mRNA (PMID 28991164)
- [the compound co-treated with DEET] results in decreased expression of MT1B mRNA (PMID 27091632)
- [the compound co-treated with DEET] results in decreased expression of MT1JP mRNA (PMID 28991164)
- [the compound co-treated with DEET] results in increased expression of MT1L mRNA (PMID 28991164)
- [the compound co-treated with DEET] results in increased expression of MT3 mRNA (PMID 27091632)
- [the compound co-treated with DEET] results in increased expression of MTLN mRNA (PMID 28991164)
- [the compound co-treated with DEET] results in decreased expression of MTMR9LP mRNA (PMID 28991164)
- [the compound co-treated with DEET] results in decreased expression of MTRNR2L1 mRNA (PMID 27091632)
- [the compound co-treated with DEET] results in decreased expression of MZF1-AS1 mRNA (PMID 28991164)
- [the compound co-treated with DEET] results in increased expression of NCBP2AS2 mRNA (PMID 28991164)
- [the compound co-treated with DEET] results in decreased expression of NDUFA6-DT mRNA (PMID 28991164)
- [the compound co-treated with DEET] results in decreased expression of NDUFB2-AS1 mRNA (PMID 28991164)
- [the compound co-treated with DEET] results in decreased expression of NEAT1 mRNA (PMID 28991164)
- [the compound co-treated with DEET] results in decreased expression of NIPBL-DT mRNA (PMID 28991164)
- [the compound co-treated with DEET] results in increased expression of NR0B2 mRNA (PMID 27091632)
- [the compound co-treated with DEET] results in decreased expression of NR3C2 mRNA (PMID 27091632)
- the compound inhibits the reaction [Aldosterone results in increased activity of NR3C2 protein] (PMID 29149346)
- [the compound co-treated with DEET] results in increased expression of OSER1-DT mRNA (PMID 28991164)
- [the compound co-treated with DEET] results in decreased expression of PCAT18 mRNA (PMID 28991164)
- [the compound co-treated with DEET] results in decreased expression of PCAT19 mRNA (PMID 28991164)
- [the compound co-treated with DEET] results in decreased expression of PDCD4-AS1 mRNA (PMID 28991164)
- [the compound co-treated with DEET] results in decreased expression of PDXDC2P mRNA (PMID 28991164)
- [the compound co-treated with DEET] results in decreased expression of PFN1P2 mRNA (PMID 28991164)
- [the compound co-treated with DEET] results in decreased expression of PGM5P2 mRNA (PMID 28991164)
- [the compound co-treated with DEET] results in decreased expression of PI4KAP1 mRNA (PMID 28991164)
- [the compound co-treated with DEET] results in increased expression of PI4KAP2 mRNA (PMID 28991164)
- [the compound co-treated with DEET] results in decreased expression of PITRM1-AS1 mRNA (PMID 28991164)
- [the compound co-treated with DEET] results in increased expression of PMS2P4 mRNA (PMID 28991164)
- [the compound co-treated with DEET] results in decreased expression of PMS2P9 mRNA (PMID 28991164)
- [the compound co-treated with DEET] results in increased expression of POR mRNA (PMID 27091632)
- [the compound co-treated with DEET] results in decreased expression of PPIEL mRNA (PMID 28991164)
- [the compound co-treated with DEET] results in increased expression of PRAMEF8 mRNA (PMID 27091632)
- [the compound co-treated with DEET] results in decreased expression of PRICKLE2-AS1 mRNA (PMID 28991164)
- [the compound co-treated with DEET] results in decreased expression of PRICKLE2-AS3 mRNA (PMID 28991164)
- [the compound co-treated with DEET] results in decreased expression of PRKXP1 mRNA (PMID 28991164)
- [the compound co-treated with DEET] results in decreased expression of PRORSD1P mRNA (PMID 28991164)
- [the compound co-treated with DEET] results in increased expression of PRR34-AS1 mRNA (PMID 28991164)
- [the compound co-treated with DEET] results in increased expression of PSG9 mRNA (PMID 27091632)
- [the compound co-treated with DEET] results in decreased expression of PSMG3-AS1 mRNA (PMID 28991164)
- [the compound co-treated with DEET] results in decreased expression of PSORS1C3 mRNA (PMID 28991164)
- [the compound co-treated with DEET] results in decreased expression of PTCSC3 mRNA (PMID 28991164)
- [the compound co-treated with DEET] results in decreased expression of PTGES2-DT mRNA (PMID 28991164)
- [the compound co-treated with DEET] results in decreased expression of RAD51-AS1 mRNA (PMID 28991164)
- [the compound co-treated with DEET] results in decreased expression of RAMP2-AS1 mRNA (PMID 28991164)
- [the compound co-treated with DEET] results in increased expression of RASA4CP mRNA (PMID 28991164)
- [the compound co-treated with DEET] results in decreased expression of RBM26-AS1 mRNA (PMID 28991164)
- [the compound co-treated with DEET] results in increased expression of RCHY1 mRNA (PMID 28991164)
- [the compound co-treated with DEET] results in increased expression of ROCK1P1 mRNA (PMID 28991164)
- [the compound co-treated with DEET] results in increased expression of RP9P mRNA (PMID 28991164)
- [the compound co-treated with DEET] results in increased expression of RPL23AP7 mRNA (PMID 28991164)
- [the compound co-treated with DEET] results in increased expression of RPL23AP82 mRNA (PMID 28991164)
- [the compound co-treated with DEET] results in decreased expression of RPL23AP87 mRNA (PMID 28991164)
- [the compound co-treated with DEET] results in decreased expression of RPL32P3 mRNA (PMID 28991164)
- [the compound co-treated with DEET] results in decreased expression of RPS10P7 mRNA (PMID 28991164)
- [the compound co-treated with DEET] results in increased expression of RPSA2 mRNA (PMID 28991164)
- [the compound co-treated with DEET] results in decreased expression of RUBCN mRNA (PMID 27091632)
- [the compound co-treated with DEET] results in decreased expression of SCARNA17 mRNA (PMID 28991164)
- [the compound co-treated with DEET] results in decreased expression of SCART1 mRNA (PMID 28991164)
- [the compound co-treated with DEET] results in decreased expression of SEPTIN7P2 mRNA (PMID 28991164)
- [the compound co-treated with DEET] results in increased expression of SERPINB9P1 mRNA (PMID 28991164)
- [the compound co-treated with DEET] results in increased expression of SH3BP5-AS1 mRNA (PMID 28991164)
- [the compound co-treated with DEET] results in decreased expression of SLC16A2 mRNA (PMID 27091632)
- [the compound co-treated with DEET] results in decreased expression of SLC25A21-AS1 mRNA (PMID 28991164)
- [the compound co-treated with DEET] results in decreased expression of SLC25A25-AS1 mRNA (PMID 28991164)
- [the compound co-treated with DEET] results in increased expression of SLC51B mRNA (PMID 27091632)
- [the compound co-treated with DEET] results in increased expression of SMG1P5 mRNA (PMID 28991164)
- [the compound co-treated with DEET] results in decreased expression of SMG1P7 mRNA (PMID 28991164)
- [the compound co-treated with DEET] results in decreased expression of SMG7-AS1 mRNA (PMID 28991164)
- [the compound co-treated with DEET] results in increased expression of SMIM30 mRNA (PMID 28991164)
- [the compound co-treated with DEET] results in decreased expression of SNAP25-AS1 mRNA (PMID 28991164)
- [the compound co-treated with DEET] results in increased expression of SNHG15 mRNA (PMID 28991164)
- [the compound co-treated with DEET] results in increased expression of SNHG16 mRNA (PMID 28991164)
- [the compound co-treated with DEET] results in increased expression of SNHG33 mRNA (PMID 28991164)
- [the compound co-treated with DEET] results in increased expression of SNHG5 mRNA (PMID 28991164)
- [the compound co-treated with DEET] results in increased expression of SNHG6 mRNA (PMID 28991164)
- [the compound co-treated with DEET] results in increased expression of SNHG8 mRNA (PMID 28991164)
- [the compound co-treated with DEET] results in increased expression of SNHG9 mRNA (PMID 28991164)
- [the compound co-treated with DEET] results in increased expression of SNX29P2 mRNA (PMID 28991164)
- [the compound co-treated with DEET] results in decreased expression of SPDYE7P mRNA (PMID 28991164)
- [the compound co-treated with DEET] results in increased expression of STAG3L4 mRNA (PMID 28991164)
- [the compound co-treated with DEET] results in decreased expression of STPG3-AS1 mRNA (PMID 28991164)
- [the compound co-treated with DEET] results in increased expression of SULT1A1 mRNA (PMID 27091632)
- [the compound co-treated with DEET] results in increased expression of SULT1A2 mRNA (PMID 27091632)
- [the compound co-treated with DEET] results in decreased expression of SULT1B1 mRNA (PMID 27091632)
- [the compound co-treated with DEET] results in increased expression of SULT1C2 mRNA (PMID 27091632)
- [the compound co-treated with DEET] results in decreased expression of SULT1E1 mRNA (PMID 27091632)
- [the compound co-treated with DEET] results in increased expression of SULT2A1 mRNA (PMID 27091632)
- [the compound co-treated with DEET] results in increased expression of SVIL-AS1 mRNA (PMID 28991164)
- [the compound co-treated with DEET] results in decreased expression of SYNE3 mRNA (PMID 28991164)
- [the compound co-treated with DEET] results in decreased expression of TAPT1-AS1 mRNA (PMID 28991164)
- [the compound co-treated with DEET] results in increased expression of TEKT4P2 mRNA (PMID 28991164)
- [the compound co-treated with DEET] results in increased expression of THRSP mRNA (PMID 27091632)
- [the compound co-treated with DEET] results in decreased expression of THUMPD3-AS1 mRNA (PMID 28991164)
- [the compound co-treated with DEET] results in decreased expression of TLR8-AS1 mRNA (PMID 28991164)
- [the compound co-treated with DEET] results in decreased expression of TMCC1-DT mRNA (PMID 28991164)
- [the compound co-treated with DEET] results in decreased expression of TMEM198B mRNA (PMID 28991164)
- [the compound co-treated with DEET] results in decreased expression of TMEM212 mRNA (PMID 27091632)
- [the compound co-treated with DEET] results in decreased expression of TMEM220-AS1 mRNA (PMID 28991164)
- [the compound co-treated with DEET] results in decreased expression of TMEM9B-AS1 mRNA (PMID 28991164)
- [the compound co-treated with DEET] results in decreased expression of TPTEP1 mRNA (PMID 28991164)
- [the compound co-treated with DEET] results in increased expression of TREML3P mRNA (PMID 28991164)
- [the compound co-treated with DEET] results in decreased expression of TSIX mRNA (PMID 28991164)
- [the compound co-treated with DEET] results in increased expression of UBA6-DT mRNA (PMID 28991164)
- [the compound co-treated with DEET] results in decreased expression of UBE2Q2P1 mRNA (PMID 28991164)
- [the compound co-treated with DEET] results in increased expression of UCA1 mRNA (PMID 28991164)
- [the compound co-treated with DEET] results in decreased expression of UGDH-AS1 mRNA (PMID 28991164)
- [the compound co-treated with DEET] results in decreased expression of URAHP mRNA (PMID 28991164)
- [the compound co-treated with DEET] results in increased expression of URB1-AS1 mRNA (PMID 28991164)
- [the compound co-treated with DEET] results in decreased expression of VN1R2 mRNA (PMID 27091632)
- [the compound co-treated with DEET] results in increased expression of WASH2P mRNA (PMID 28991164)
- [the compound co-treated with DEET] results in increased expression of WASH3P mRNA (PMID 28991164)
- [the compound co-treated with DEET] results in decreased expression of WASH5P mRNA (PMID 28991164)
- [the compound co-treated with DEET] results in decreased expression of WHAMMP2 mRNA (PMID 28991164)
- [the compound co-treated with DEET] results in decreased expression of XIST mRNA (PMID 28991164)
- [the compound co-treated with DEET] results in decreased expression of YY1P2 mRNA (PMID 28991164)
- [the compound co-treated with DEET] results in increased expression of ZFAS1 mRNA (PMID 28991164)
- [the compound co-treated with DEET] results in increased expression of ZMIZ1-AS1 mRNA (PMID 28991164)
- [the compound co-treated with DEET] results in decreased expression of ZNF37BP mRNA (PMID 28991164)
- [the compound co-treated with DEET] results in decreased expression of ZNF767P mRNA (PMID 28991164)
- [the compound co-treated with DEET] results in decreased expression of ZNF793 mRNA (PMID 27091632)

Effects on cell and tissue processes:
- the compound results in increased alkaline phosphatase activity, in Hep G2 Cells, Extracellular Fluid (PMID 35850439)
- the compound results in increased cell death, in Cell Line, Tumor (PMID 27067106)
- tempol inhibits the reaction [the compound results in increased cell death], in Cell Line, Tumor (PMID 27067106)
- the compound results in decreased cellular metabolic process, in Hep G2 Cells (PMID 35850439)
- [Glyphosate co-treated with the compound] promotes the reaction [imidacloprid results in decreased cellular metabolic process], in Hep G2 Cells (PMID 35850439)
- [Glyphosate co-treated with imidacloprid] promotes the reaction [the compound results in decreased cellular metabolic process], in Hep G2 Cells (PMID 35850439)
- [imidacloprid co-treated with the compound] promotes the reaction [Glyphosate results in decreased cellular metabolic process], in Hep G2 Cells (PMID 35850439)
- the compound results in increased cellular response to DNA damage stimulus, in HCT116 Cells (PMID 19591892)
- the compound results in increased developmental growth, in Musculoskeletal System (PMID 31708466)
- the compound affects glucose metabolic process, in Hep G2 Cells (PMID 38050659)
- [the compound affects glucose metabolic process] which results in increased abundance of Glucose, in Hep G2 Cells (PMID 38050659)
- the compound results in increased lactate dehydrogenase activity, in Hep G2 Cells, Extracellular Fluid (PMID 35850439)
- [the compound co-treated with imidacloprid co-treated with Glyphosate] results in increased L-aspartate:2-oxoglutarate aminotransferase activity, in Hep G2 Cells, Extracellular Fluid (PMID 35850439)
- the compound results in increased L-aspartate:2-oxoglutarate aminotransferase activity, in Hep G2 Cells, Extracellular Fluid (PMID 35850439)
- the compound results in increased lipid catabolic process, in Cell Line, Tumor (PMID 27067106)
- the compound results in increased lipid droplet formation, in Hep G2 Cells (PMID 38050659)
- the compound inhibits the reaction [Aldosterone results in increased mineralocorticoid receptor signaling pathway], in Muscle, Smooth, Vascular, Cells, Cultured (PMID 29149346)
- the compound results in increased mitochondrial depolarization, in Hep G2 Cells, Mitochondria (PMID 35850439)
- [imidacloprid co-treated with the compound co-treated with Glyphosate] results in increased mitochondrial depolarization, in Hep G2 Cells, Mitochondria (PMID 35850439)
- the compound inhibits the reaction [Aldosterone results in increased negative regulation of cell population proliferation], in Liver, Cell Line, Tumor (PMID 29149346)
- the compound results in increased nitric oxide biosynthetic process, in Cell Line, Tumor (PMID 27067106)
- the compound inhibits the reaction [Estradiol results in increased positive regulation of cell population proliferation], in MCF-7 Cells (PMID 28531659)
- the compound affects regulation of cellular metabolic process, in Hep G2 Cells (PMID 28965233)
- the compound results in increased triglyceride biosynthetic process, in Hep G2 Cells (PMID 30738135)
- the compound affects triglyceride metabolic process, in Liver, Cell Line, Tumor (PMID 32810590)
- the compound affects triglyceride metabolic process, in Hep G2 Cells (PMID 38050659)
- [the compound affects triglyceride metabolic process] which results in increased abundance of Triglycerides, in Liver, Cell Line, Tumor (PMID 32810590)
- [the compound affects triglyceride metabolic process] which results in increased abundance of Triglycerides, in Hep G2 Cells (PMID 38050659)

Compound: fipronil (MeSH C082360)
